Pathway: N-acetylmuramate degradation
Organism: Rubrobacter xylanophilus (strain DSM 9941 / JCM 11954 / NBRC 16129 / PRD-1)

Class: Amino-sugar metabolism

Member: N-acetylmuramic acid 6-phosphate etherase, gene murQ (Rxyl_0620), UniProt Q1AYD7, EC 4.2.1.126
  N-acetyl-D-muramate 6-phosphate + H2O = N-acetyl-D-glucosamine 6-phosphate + (R)-lactate [RHEA:26410]
  Evidence for the pathway: by sequence model
